Relations of Homo sapiens CA9 in HumanCyc, through Pathway Commons
The pairs below are inferred automatically from reactions and complexes. Any citations are for those, not for the pair itself.

CA9 catalyses a step that follows the step catalysed by ALDH6A1 [PMID 10947204]; SLC4A10 [PMID 7574487, 11101628, 11172051, 11676494, 14600151, 14722772]; SLC4A5 [PMID 1311094, 2111324, 7625839, 9054574, 9235899, 9336012 and 19 more]; SLC4A8 [PMID 7574487, 11101628, 11133997, 11172051, 11676494, 14600151 and 1 more].
CA9 catalyses a step that precedes the step catalysed by BST1 [PMID 1311094, 2111324, 7625839, 8527488, 9054574, 9336012 and 15 more]; CD38 [PMID 1311094, 2111324, 7625839, 8253715, 8527488, 9054574 and 16 more]; DNM1; DNM1L; DNM2; DNM3; ENPP1; ENPP3; ENTPD1 [PMID 8529670, 8955160]; ENTPD3; ENTPD8; GAPDH; GCH1 [PMID 2500984, 8068008]; GGCX [PMID 9845520, 12475254]; LCMT2; LSG1; MTG1; NOCT [PMID 31147539]; NTPCR [PMID 17291528]; PAICS [PMID 2253271].
CA9 controls consumption of hydrogencarbonate [PMID 1311094, 2111324, 7574487, 7625839, 9054574, 9336012 and 14 more].
CA9 controls production of carbon dioxide [PMID 1311094, 2111324, 7574487, 7625839, 9054574, 9336012 and 14 more]; water [PMID 1311094, 2111324, 7574487, 7625839, 9054574, 9336012 and 14 more].